L-leucine biosynthesis in Rhizobium leguminosarum bv. trifolii (strain WSM2304)

Class: Amino-acid biosynthesis

Sub-pathway: L-leucine from 3-methyl-2-oxobutanoate
Step 2 of 4: 3-isopropylmalate dehydratase large subunit, gene leuC (Rleg2_3759), UniProt B5ZTI5, EC 4.2.1.33
  (2R,3S)-3-isopropylmalate = (2S)-2-isopropylmalate [RHEA:32287]
  Cofactors: [4Fe-4S] cluster
  Evidence for the pathway: by sequence model
Step 2 of 4: 3-isopropylmalate dehydratase small subunit, gene leuD (Rleg2_3898), UniProt B5ZV14, EC 4.2.1.33
  (2R,3S)-3-isopropylmalate = (2S)-2-isopropylmalate [RHEA:32287]
  Evidence for the pathway: by sequence model
